Organism: Leptospira interrogans serogroup Icterohaemorrhagiae serovar Lai (strain 56601)

Sub-pathway: dimethylallyl diphosphate from (2E)-4-hydroxy-3-methylbutenyl diphosphate
Step 1 of 1: 4-hydroxy-3-methylbut-2-enyl diphosphate reductase, gene ispH (LA_2420), UniProt Q8F3I3, EC 1.17.7.4
  isopentenyl diphosphate + 2 oxidized [2Fe-2S]-[ferredoxin] + H2O = (2E)-4-hydroxy-3-methylbut-2-enyl diphosphate + 2 reduced [2Fe-2S]-[ferredoxin] + 2 H(+) [RHEA:24488]
  dimethylallyl diphosphate + 2 oxidized [2Fe-2S]-[ferredoxin] + H2O = (2E)-4-hydroxy-3-methylbut-2-enyl diphosphate + 2 reduced [2Fe-2S]-[ferredoxin] + 2 H(+) [RHEA:24825]
  Cofactors: [4Fe-4S] cluster
  Evidence for the pathway: by sequence model

Pathway: dimethylallyl diphosphate biosynthesis (isoprenoid biosynthesis) in Leptospira interrogans serogroup Icterohaemorrhagiae serovar Lai (strain 56601).
